GAS6
Organism: Homo sapiens
Identifier: Q14393
Protein name: Growth arrest-specific protein 6

Regulation collected from pathway and interaction resources:
AXL (Tyrosine-protein kinase receptor UFO) acts on GAS6 [CellCall, DOMINO, HINT, HPMR, HPRD, InnateDB, KEGG, Lit-BM-17, PhosphoPoint, SPIKE; PMID 16362042, 12218057, 25242553, 27893463, 32707033, 7854420, 8939948, 8621659]
TYRO3 (Tyrosine-protein kinase receptor TYRO3) acts on GAS6 [BioGRID, HINT, HPMR, HPRD, InnateDB, KEGG, PhosphoPoint; PMID 8621659, 8939948, 7867073]
MERTK (Tyrosine-protein kinase Mer) acts on GAS6 [HINT, HPMR, HPRD, InnateDB, KEGG, PhosphoPoint; PMID 8939948, 9160883]
GGCX (Vitamin K-dependent gamma-carboxylase) activates GAS6 [SIGNOR; PMID 31226734]
AR (Androgen receptor) induces transcription of GAS6 [ExTRI, GEREDB, GOA, HTRIdb; PMID 20048160, 20610535]
NFIA (Nuclear factor 1 A-type) represses transcription of GAS6 [SIGNOR; PMID 31838646]
NFIB (Nuclear factor 1 B-type) represses transcription of GAS6 [SIGNOR; PMID 31838646]
NFIX (Nuclear factor 1 X-type) represses transcription of GAS6 [SIGNOR; PMID 31838646]
Small molecules without a cited paper, each acts on GAS6: 148124 [CancerDrugsDB]
Binding partners, no direction known: PPARG [KEGG]

Intercellular roles and location: adhesion, cell adhesion, ecm, extracellular, intracellular, ligand, secreted
SIGNOR pathways: Chemokines PDAC; Vitamin-K cycle; iCAF signaling in PDAC
SignaLink pathways: Receptor tyrosine kinase